Riboflavin biosynthesis in Salmonella enteritidis PT4 (strain P125109)

Class: Cofactor biosynthesis

Sub-pathway: 2-hydroxy-3-oxobutyl phosphate from D-ribulose 5-phosphate
Step 1 of 1: 3,4-dihydroxy-2-butanone 4-phosphate synthase, gene ribB (SEN3037), UniProt B5QZ31, EC 4.1.99.12
  D-ribulose 5-phosphate = (2S)-2-hydroxy-3-oxobutyl phosphate + formate + H(+) [RHEA:18457]
  Cofactors: Mg(2+), Mn(2+)
  Evidence for the pathway: by sequence model

Sub-pathway: riboflavin from 2-hydroxy-3-oxobutyl phosphate and 5-amino-6-(D-ribitylamino)uracil
Step 1 of 2: 6,7-dimethyl-8-ribityllumazine synthase, gene ribH (SEN0399), UniProt B5QTG5, EC 2.5.1.78
  (2S)-2-hydroxy-3-oxobutyl phosphate + 5-amino-6-(D-ribitylamino)uracil = 6,7-dimethyl-8-(1-D-ribityl)lumazine + phosphate + 2 H2O + H(+) [RHEA:26152]
  Function: Catalyzes the formation of 6,7-dimethyl-8-ribityllumazine by condensation of 5-amino-6-(D-ribitylamino)uracil with 3,4-dihydroxy-2-butanone 4-phosphate. This is the penultimate step in the biosynthesis of riboflavin.
  Evidence for the pathway: by sequence model
